EC 2.3.1.56: aromatic-hydroxylamine O-acetyltransferase (BRENDA)
Synonyms: acetyltransferase, aromatic hydroxylamine, aromatic hydroxylamine acetyltransferase, arylhydroxamate acyltransferase, arylhydroxamate N,O-acetyltransferase, arylhydroxamic acid acyltransferase, arylhydroxamic acid N,O-acetyltransferase, arylhydroxamic acyltransferase, More, N,O-acetyltransferase, N-hydroxy-2-acetylaminofluorene N-O acyltransferase, NAT

Protein in Rattus norvegicus: studied in [Hein 1988, Bartsch 1973, Banks 1979, Elfarra 1982, King 1974, Land 1994, Hanna 1994, Sone 1994]; Sprague-Dawley CD strain [Allaben 1984]; Nat1 (P50297), Nat2 (P50298) (Nat1 (P50297): isoform NAT1; Nat2 (P50298): isoform NAT2) [Jones 1996]
Reaction and mechanism in Rattus norvegicus: N-hydroxy-4-acetylaminobiphenyl + N-hydroxy-4-aminobiphenyl = N-hydroxy-4-aminobiphenyl + N-acetoxy-4-aminobiphenyl (ratio of N-acetylation of arylamines, O-aectylation of arylhydroxylamines and N,O-acetylation of arylhydroxamic acids, which are all performed by a single protein, may be highly dependent on the conformation of the enzyme) [Land 1994]; N-hydroxy-4-acetylaminobiphenyl + N-hydroxy-4-aminobiphenyl = N-hydroxy-4-aminobiphenyl + N-acetoxy-4-aminobiphenyl (mechanism) [Hanna 1994]; N-hydroxy-4-acetylaminobiphenyl + N-hydroxy-4-aminobiphenyl = N-hydroxy-4-aminobiphenyl + N-acetoxy-4-aminobiphenyl (a single cytosolic protein catalyzes N-acetylation, O-acetylation and N,O-acetylation) [Hanna 1994]
Natural substrates and products in Rattus norvegicus: N-hydroxy-4-acetylaminobiphenyl + N-hydroxy-4-aminobiphenyl -> N-hydroxy-4-aminobiphenyl + N-acetoxy-4-aminobiphenyl (transfers the N-acetyl group of some aromatic acethydroxamic acids to the O-position of some aromatic hydroxylamines) [Bartsch 1973]; N-hydroxy-4-acetylaminobiphenyl + N-hydroxy-4-aminobiphenyl -> N-hydroxy-4-aminobiphenyl + N-acetoxy-4-aminobiphenyl (noninducible, no known natural substrate in rat) [Allaben 1984]
Substrates and products in Rattus norvegicus: N-hydroxy-4-acetylaminobiphenyl + N-hydroxy-4-aminobiphenyl -> N-hydroxy-4-aminobiphenyl + N-acetoxy-4-aminobiphenyl (S-acetyl-CoA cannot replace N-hydroxy-4-acetylaminobiphenyl) [Hein 1988, Bartsch 1973]; N-hydroxy-2-acetylaminofluorene + N-hydroxy-4-aminobiphenyl -> N-hydroxy-2-aminofluorene + N-acetoxy-4-aminobiphenyl (i.e. N-hydroxy-N2-fluorenylacetamide, not mammary gland enzyme) [Bartsch 1973]; N-hydroxy-4-acetylaminobiphenyl + 4-aminoazobenzene -> N-hydroxy-4-aminobiphenyl + N-acetoxy-4-aminoazobenzene [Bartsch 1973, Banks 1979, King 1974, Jones 1996]; N-hydroxy-2-acetylaminofluorene + N-hydroxy-4-aminobiphenyl -> N-hydroxy-2-aminofluorene + N-acetoxy-4-aminobiphenyl [Banks 1979, Allaben 1984, King 1974, Hanna 1994, Sone 1994]; acetohydroxamic acids with the N-atom of the hydroxamic acid group attached directly to aliphatic or cycloalkyl groups are no substrates or inhibitors [Elfarra 1982]; N-hydroxy-2-propylaminofluorene + ? -> ? (i.e. N-hydroxy-N2-fluorenylpropionamide) [King 1974]
Activators (+) in Rattus norvegicus: reduced pyridine nucleotides (mammary gland) [Bartsch 1973]
Inhibitors (-) in Rattus norvegicus: iodoacetamide [Bartsch 1973]; N-ethylmaleimide [Bartsch 1973]; NaF (weak) [Bartsch 1973]; PCMB [Bartsch 1973]; puromycin (weak) [Bartsch 1973]; N-Hydroxy-2-acetylaminofluorene (irreversible, suicide substrate) [Banks 1979, Hanna 1994]; N-Hydroxy-4-acetylaminobiphenyl [Banks 1979]; trans-N-Hydroxy-4-acetylaminostilbene (no protection by GSH, cysteine or N-acetylmethionine) [Banks 1979]; no inhibition by paraoxon [Allaben 1984]; 1-(fluoren-2-yl)-2-propen-1-one (irreversible and selective inactivation) [Hanna 1994]
KM in Rattus norvegicus: 0.0063 mM for N-Hydroxy-2-acetylaminofluorene [Allaben 1984]; 0.00064 mM for 4-aminoazobenzene [Jones 1996]; 0.005 mM for N-Hydroxy-4-acetylaminobiphenyl (recombinant enzyme) [Jones 1996]; 0.138 mM for 4-aminoazobenzene [Jones 1996]; 0.356 mM for N-Hydroxy-4-acetylaminobiphenyl (recombinant enzyme) [Jones 1996]
Specific activity in Rattus norvegicus: 14 nmol aminofluorene bound to tRNA per min per mg protein [Allaben 1984]; 0.025 µmol/min/mg (recombinant enzyme, N-acetylation of 4-aminoazobenzene) [Jones 1996]; 0.097 µmol/min/mg (recombinant enzyme, N-acetylation of 4-aminoazobenzene) [Jones 1996]
Localisation in Rattus norvegicus: cytosol [Hein 1988, Bartsch 1973, Banks 1979, Allaben 1984, Land 1994, Hanna 1994]
Source tissue in Rattus norvegicus: kidney [Hein 1988, Bartsch 1973, King 1974]; liver [Hein 1988, Bartsch 1973, Banks 1979, Elfarra 1982, King 1974, Land 1994, Hanna 1994, Sone 1994]; no activity in rat ear duct sebaceous gland, lung, dog urinary bladder mucosa [Hein 1988, Bartsch 1973]; small intestine mucosa [Hein 1988, Bartsch 1973, King 1974]; mammary gland [Bartsch 1973]; muscle (low activity) [Bartsch 1973]; spleen (low activity) [Bartsch 1973]; liver (noninducible) [Allaben 1984]; blood [King 1974]; brain [King 1974]; colon [King 1974, Hanna 1994]; muscle (not) [King 1974]; stomach [King 1974]; intestine [Hanna 1994]; esophagus [Sone 1994]; forestomach [Sone 1994]; intestine (small and large) [Sone 1994]; kidney (renal tubules) [Sone 1994]; large intestine [Sone 1994]; lung (alveolar cells) [Sone 1994]; prostate gland [Sone 1994]; renal tubule [Sone 1994]; small intestine [Sone 1994]; stomach (glandular) [Sone 1994]; trachea [Sone 1994]
Subunits in Rattus norvegicus: x * 38500, SDS-PAGE [Allaben 1984]; monomer (1 * 32000, SDS-PAGE) [Land 1994]; x * 31000, SDS-PAGE [Jones 1996]
Molecular weight in Rattus norvegicus: 38500 Da (x * 38500, SDS-PAGE) [Allaben 1984]; 28000 Da [King 1974]; 32000 Da (gel filtration) [Land 1994]; 31000 Da (x * 31000, SDS-PAGE) [Jones 1996]
pH optimum in Rattus norvegicus: 6.8 (liver) [Bartsch 1973]; 7.5 (mammary gland) [Bartsch 1973]; pI: 4.5 [Allaben 1984]; 7 (nucleic acid adduct formation assay) [Allaben 1984]
pH range in Rattus norvegicus: 6.8-8.2 (about 80% of maximal activity at pH 6.8 and pH 8.2) [Bartsch 1973]; 5.6-9.6 (about half-maximal activity at pH 5.6 and pH 9.6, nucleic acid adduct formation assay) [Allaben 1984]
Temperature optimum in Rattus norvegicus: 37 °C (assay at) [Bartsch 1973, Banks 1979, Allaben 1984]; 50 °C (nucleic acid adduct formation assay) [Allaben 1984]
Temperature range in Rattus norvegicus: 25-72 °C (about half-maximal activity at 25°C and 72°C) [Allaben 1984]
Stability in Rattus norvegicus: argon-saturated diphosphate buffer stabilizes [Allaben 1984]; freezing and thawing inactivates [Allaben 1984]; lyophilization inactivates [Allaben 1984]; purification inactivates [Allaben 1984]; unstable in low salt solutions [Land 1994]
Storage in Rattus norvegicus: 0-4°C, about 30% loss of activity after 6 h [Bartsch 1973]; 0-4°C, inactivation after 18 h [Bartsch 1973]; -20°C, up to 3 months in saturating ammonium sulfate sealed under argon [Allaben 1984]
Oxidation stability in Rattus norvegicus: unstable in the presence of oxygen due to labile SH-groups, dithiothreitol cannot fully stabilize [Allaben 1984]
Cloning in Rattus norvegicus: expression of isoform NAT1 in Escherichia coli [Jones 1996]; expression of isoform NAT2 in Escherichia coli [Jones 1996]
Purification in Rattus norvegicus: partially [Banks 1979]
Names used in Rattus norvegicus: monomorphic enzyme [Hanna 1994]

Protein in Mesocricetus auratus: studied in [Hein 1988, Banks 1979, Marhevka 1985, Elfarra 1982, Hanna 1994]; NAT1 (P50292), NAT2 (P50293) (NAT1 (P50292): isoform NAT1; NAT2 (P50293): isoform NAT2) [Jones 1996]
Reaction and mechanism in Mesocricetus auratus: N-hydroxy-4-acetylaminobiphenyl + N-hydroxy-4-aminobiphenyl = N-hydroxy-4-aminobiphenyl + N-acetoxy-4-aminobiphenyl (mechanism) [Hanna 1994]; N-hydroxy-4-acetylaminobiphenyl + N-hydroxy-4-aminobiphenyl = N-hydroxy-4-aminobiphenyl + N-acetoxy-4-aminobiphenyl (a single cytosolic protein catalyzes N-acetylation, O-acetylation and N,O-acetylation) [Hanna 1994]
Substrates and products in Mesocricetus auratus: N-hydroxy-4-acetylaminobiphenyl + N-hydroxy-4-aminobiphenyl -> N-hydroxy-4-aminobiphenyl + N-acetoxy-4-aminobiphenyl (S-acetyl-CoA cannot replace N-hydroxy-4-acetylaminobiphenyl) [Hein 1988]; N-hydroxy-2-acetylaminofluorene + N-hydroxy-4-aminobiphenyl -> N-hydroxy-2-aminofluorene + N-acetoxy-4-aminobiphenyl [Banks 1979, Hanna 1994]; N-hydroxy-4-acetylaminobiphenyl + 4-aminoazobenzene -> N-hydroxy-4-aminobiphenyl + N-acetoxy-4-aminoazobenzene [Banks 1979, Marhevka 1985, Jones 1996]; acetohydroxamic acids with the N-atom of the hydroxamic acid group attached directly to aliphatic or cycloalkyl groups are no substrates or inhibitors [Elfarra 1982]
Inhibitors (-) in Mesocricetus auratus: N-Hydroxy-2-acetylaminofluorene (irreversible, suicide substrate) [Banks 1979, Hanna 1994]; N-Hydroxy-4-acetylaminobiphenyl [Banks 1979]; trans-N-Hydroxy-4-acetylaminostilbene (no protection by GSH, cysteine or N-acetylmethionine) [Banks 1979]; 7-Substituted N-hydroxy-2-acetamidofluorenes (residues: H, halo, CN, acetoxy, methoxy, ethoxy, butoxy, inhibition kinetics) [Marhevka 1985]; N-Acetamido-N-hydroxy-7-methoxyfluorene (inhibition kinetics) [Marhevka 1985]
KM in Mesocricetus auratus: 0.00089 mM for 4-aminoazobenzene [Jones 1996]; 0.0068 mM for N-Hydroxy-4-acetylaminobiphenyl (recombinant enzyme) [Jones 1996]; 0.062 mM for 4-aminoazobenzene [Jones 1996]; 0.134 mM for N-Hydroxy-4-acetylaminobiphenyl (recombinant enzyme) [Jones 1996]
Specific activity in Mesocricetus auratus: 0.036 µmol/min/mg (recombinant enzyme, N-acetylation of 4-aminoazobenzene) [Jones 1996]; 0.084 µmol/min/mg (recombinant enzyme, N-acetylation of 4-aminoazobenzene) [Jones 1996]
Localisation in Mesocricetus auratus: cytosol [Hein 1988, Banks 1979, Hanna 1994]
Source tissue in Mesocricetus auratus: liver [Hein 1988, Banks 1979, Marhevka 1985, Elfarra 1982, Hanna 1994]; colon [Hanna 1994]; intestine [Hanna 1994]
Subunits in Mesocricetus auratus: x * 31000, SDS-PAGE [Jones 1996]; x * 29000, isoform NAT2, SDS-PAGE [Jones 1996]
Molecular weight in Mesocricetus auratus: 29000 Da (x * 29000, isoform NAT2, SDS-PAGE) [Jones 1996]; 31000 Da (x * 31000, SDS-PAGE) [Jones 1996]
Temperature optimum in Mesocricetus auratus: 37 °C (assay at) [Banks 1979]
Cloning in Mesocricetus auratus: expression of isoforms NAT1 in Escherichia coli [Jones 1996]; expression of isoforms NAT2 in Escherichia coli [Jones 1996]
Purification in Mesocricetus auratus: partially [Banks 1979]
Names used in Mesocricetus auratus: monomorphic enzyme [Hanna 1994]

Protein in Homo sapiens: studied in [Hein 1995, Hanna 1994, Sone 1994, Boteju 1993]; isoforms NAT1 and NAT2 [Arlt 2002]
Reaction and mechanism in Homo sapiens: N-hydroxy-4-acetylaminobiphenyl + N-hydroxy-4-aminobiphenyl = N-hydroxy-4-aminobiphenyl + N-acetoxy-4-aminobiphenyl (mechanism) [Hanna 1994]
Natural substrates and products in Homo sapiens: metabolic activation by isoforms 1 and 2 of 3-nitrobenzanthrone and N-acetyl-N-hydroxy-3-aminobenzantrone, 2 compounds with high mutagenic and genotoxic potential, formation of DNA adducts [Arlt 2002]
Substrates and products in Homo sapiens: N-hydroxy-2-acetylaminofluorene + N-hydroxy-4-aminobiphenyl <=> N-hydroxy-2-aminofluorene + N-acetoxy-4-aminobiphenyl [Hein 1995]; N-hydroxy-4-acetylaminobiphenyl + N-hydroxy-4-aminobiphenyl <=> N-hydroxy-4-aminobiphenyl + N-acetoxy-4-aminobiphenyl [Hein 1995]; N-hydroxy-2-acetylaminofluorene + N-hydroxy-4-aminobiphenyl -> N-hydroxy-2-aminofluorene + N-acetoxy-4-aminobiphenyl [Hanna 1994, Sone 1994]; 7-acetyl-N-hydroxy-2-acetylaminofluorene + 4-aminoazobenzene -> 7-acetyl-N-hydroxy-2-aminofluorene + N-acetoxy-4-aminoazobenzene [Boteju 1993]; 7-bromo-N-hydroxy-2-acetylaminofluorene + 4-aminoazobenzene -> 7-bromo-N-hydroxy-2-aminofluorene + N-acetoxy-4-aminoazobenzene [Boteju 1993]; 7-ethoxy-N-hydroxy-2-acetylaminofluorene + 4-aminoazobenzene -> 7-ethoxy-N-hydroxy-2-aminofluorene + N-acetoxy-4-aminoazobenzene [Boteju 1993]; 7-ethyl-N-hydroxy-2-acetylaminofluorene + 4-aminoazobenzene -> 7-ethyl-N-hydroxy-2-aminofluorene + N-acetoxy-4-aminoazobenzene [Boteju 1993]; 7-substituted-N-hydroxy-2-acetylamino fluorenes form adducts with DNA, which is inhibited by addition of ascorbic acid, 4-(2-biphenyl)-2-hydroxytetronic acid, and partly by N-tert-butyl-alpha-phenylnitrone, triethylphosphite, potassium O-ethylxanthate, thiourea, and N-acetylmethionine, not in case of 7-acetyl-N-hydroxy-2-acetylamino fluorene [Boteju 1993]; N-hydroxy-2-acetylaminofluorene + 4-aminoazobenzene -> N-hydroxy-2-aminofluorene + N-acetoxy-4-aminoazobenzene [Boteju 1993]
Specific activity in Homo sapiens: N-, O-, and N,O-acetyltransferase activity, wild-type and mutants [Hein 1995]; 0.0075 µmol/min/mg (7-ethyl-N-hydroxy-2-acetylaminofluorene + 4-aminoazobenzene) [Boteju 1993]
Localisation in Homo sapiens: cytosol [Hein 1995, Hanna 1994]
Source tissue in Homo sapiens: colon [Hein 1995, Hanna 1994]; liver [Hanna 1994, Arlt 2002, Sone 1994]
Variants in Homo sapiens: G286E (small reduction in activity) [Hein 1995]; I114T (strong reduction of the acetylation activity) [Hein 1995]; K268R (slightly increased activity) [Hein 1995]; nucleic acid substitutions C282T and C481T have no effect on activity [Hein 1995]; R197Q (moderate reduction of acetylation activity) [Hein 1995]; R64Q (moderate reduction of acetylation activity) [Hein 1995]
Temperature optimum in Homo sapiens: 37 °C (assay at) [Hein 1995]
Cloning in Homo sapiens: expression of wild-type and mutants in Escherichia coli strains DH5alpha and JM105 [Hein 1995]; expression of isoforms 1 and 2 in chinese hamster lung fibroblast derived cell line V79MZ and in TA1538-derived Salmonella typhimurium strains [Arlt 2002]
Application in Homo sapiens: medicine (metabolic activation by isoforms 1 and 2 of 3-nitrobenzanthrone and N-acetyl-N-hydroxy-3-aminobenzantrone, 2 compounds with high mutagenic and genotoxic potential, formation of DNA adducts) [Arlt 2002]; medicine [Sone 1994]; medicine (bioactivation of N-hydroxy-2-acetylaminofluorenes by N,O-acytransfer resulting in mutagenic and carcinogenic compounds, DNA adduct formation) [Boteju 1993]
Names used in Homo sapiens: NAT [Arlt 2002]

Protein in Salmonella enterica subsp. enterica serovar Typhimurium: Nho gene [Sinclair 1998]
Substrates and products in Salmonella enterica subsp. enterica serovar Typhimurium: acetyl-CoA + 4-aminoveratrole -> CoA + N-acetyl-4-aminoveratrole [Sinclair 1998]; acetyl-CoA + 4-anisidine -> CoA + N-acetyl-4-anisidine [Sinclair 1998]; acetyl-CoA + 4-iodoaniline -> CoA + N-acetyl-4-iodoaniline [Sinclair 1998]
KM in Salmonella enterica subsp. enterica serovar Typhimurium: 0.6 mM for 4-aminoveratrole [Sinclair 1998]; 1.1 mM for 4-anisidine [Sinclair 1998]; 1.3 mM for 4-iodoanisidine [Sinclair 1998]
Specific activity in Salmonella enterica subsp. enterica serovar Typhimurium: 0.785 µmol/min/mg (purified enzyme) [Sinclair 1998]
pH optimum in Salmonella enterica subsp. enterica serovar Typhimurium: 7.5 (assay at) [Sinclair 1998]
Temperature optimum in Salmonella enterica subsp. enterica serovar Typhimurium: 37 °C (assay at) [Sinclair 1998]
Crystal structure in Salmonella enterica subsp. enterica serovar Typhimurium: sitting and hanging drop methods, 20°C, 10 mg/ml protein solution: 10 mM Tris-HCl, pH 7.9, 0.1 M NaCl, 3 mM dithiothreitol, reservoir solution: 0.8 M Na,K tartrate, 0.1 M MES, pH 7.1, X-ray diffraction [Sinclair 1998]
Cloning in Salmonella enterica subsp. enterica serovar Typhimurium: expression as His-tagged protein in Escherichia coli [Sinclair 1998]
Purification in Salmonella enterica subsp. enterica serovar Typhimurium: recombinant His-tagged protein from E. coli, removal of His-tag [Sinclair 1998]

Protein in Canis lupus familiaris: mongrel dogs [Sone 1994]
Natural substrates and products in Canis lupus familiaris: important for the activation of urinary metabolites of carcinogenic arylamines for the initiation of bladder carcinogenesis in the dog [Sone 1994]
Substrates and products in Canis lupus familiaris: N-hydroxy-2-acetylaminofluorene + N-hydroxy-4-aminobiphenyl -> N-hydroxy-2-aminofluorene + N-acetoxy-4-aminobiphenyl [Sone 1994]
Localisation in Canis lupus familiaris: microsome [Sone 1994]
Source tissue in Canis lupus familiaris: epithelium (of liver and urinary bladder) [Sone 1994]; liver (epithelium) [Sone 1994]; urinary bladder (epithelium) [Sone 1994]
Post-translational modification in Canis lupus familiaris: glycoprotein (mannose-rich glycoprotein) [Sone 1994]
Subunits in Canis lupus familiaris: trimer (3 * 60000, SDS-PAGE) [Sone 1994]
Molecular weight in Canis lupus familiaris: 60000 Da (3 * 60000, SDS-PAGE) [Sone 1994]; 180000 Da (gel filtration) [Sone 1994]
pH optimum in Canis lupus familiaris: pI: 5.4-5.6 [Sone 1994]
Application in Canis lupus familiaris: medicine (important for the activation of urinary metabolites of carcinogenic arylamines for the initiation of bladder carcinogenesis in the dog) [Sone 1994]

Protein in Oryctolagus cuniculus: studied in [Hein 1988, Hanna 1994]
Reaction and mechanism in Oryctolagus cuniculus: N-hydroxy-4-acetylaminobiphenyl + N-hydroxy-4-aminobiphenyl = N-hydroxy-4-aminobiphenyl + N-acetoxy-4-aminobiphenyl (mechanism) [Hanna 1994]; N-hydroxy-4-acetylaminobiphenyl + N-hydroxy-4-aminobiphenyl = N-hydroxy-4-aminobiphenyl + N-acetoxy-4-aminobiphenyl (a single cytosolic protein catalyzes N-acetylation, O-acetylation and N,O-acetylation) [Hanna 1994]
Substrates and products in Oryctolagus cuniculus: N-hydroxy-4-acetylaminobiphenyl + N-hydroxy-4-aminobiphenyl -> N-hydroxy-4-aminobiphenyl + N-acetoxy-4-aminobiphenyl (S-acetyl-CoA cannot replace N-hydroxy-4-acetylaminobiphenyl) [Hein 1988]
Localisation in Oryctolagus cuniculus: cytosol [Hein 1988, Hanna 1994]
Source tissue in Oryctolagus cuniculus: liver [Hein 1988, Hanna 1994]; rabbit bladder [Hein 1988]

Protein in Mus musculus: studied in [Hanna 1994]
Reaction and mechanism in Mus musculus: N-hydroxy-4-acetylaminobiphenyl + N-hydroxy-4-aminobiphenyl = N-hydroxy-4-aminobiphenyl + N-acetoxy-4-aminobiphenyl (mechanism) [Hanna 1994]; N-hydroxy-4-acetylaminobiphenyl + N-hydroxy-4-aminobiphenyl = N-hydroxy-4-aminobiphenyl + N-acetoxy-4-aminobiphenyl (a single cytosolic protein catalyzes N-acetylation, O-acetylation and N,O-acetylation) [Hanna 1994]
Localisation in Mus musculus: cytosol [Hanna 1994]
Source tissue in Mus musculus: liver [Hanna 1994]

Protein in Rattus norvegicus Sprague-Dawley CD: Sprague-Dawley CD strain [Allaben 1984]
Natural substrates and products in Rattus norvegicus Sprague-Dawley CD: N-hydroxy-4-acetylaminobiphenyl + N-hydroxy-4-aminobiphenyl -> N-hydroxy-4-aminobiphenyl + N-acetoxy-4-aminobiphenyl (noninducible, no known natural substrate in rat) [Allaben 1984]
Substrates and products in Rattus norvegicus Sprague-Dawley CD: N-hydroxy-2-acetylaminofluorene + N-hydroxy-4-aminobiphenyl -> N-hydroxy-2-aminofluorene + N-acetoxy-4-aminobiphenyl [Allaben 1984]

Protein in no activity in Cavia porcellus / no activity in Mus musculus: studied in [Hein 1988]

References:
[Hein 1995] Hein, D.; Doll, M.; Rustan, T.; Ferguson, R. Metabolic activation of N-hydroxyarylamines and N-hydroxyarylamides by 16 recombinant human NAT2 allozymes: effects of 7 specific NAT2 nucleic acid substitutions (1995), Cancer Res., 55, 3531-3536.
[Sinclair 1998] Sinclair, J.; Delgoda, R.; Noble, M.; Jarmin, S.; Goh, N.; Sim, E. Purification, characterization and crystallization of an N-hydroxyarylamine O-acetyltransferase from Salmonella typhimurium (1998), Protein Expr. Purif., 12, 371-380.
[Hein 1988] Hein, D.W. Acetylator genotype and arylamine-induced carcinogenesis (1988), Biochim. Biophys. Acta, 948, 37-66.
[Bartsch 1973] Bartsch, H.; Dworkin, C.; Miller, E.C.; Miller, J.A. Formation of electrophilic N-acetoxyarylamines in cytosols from rat mammary gland and other tissues by transacetylation from the carcinogen N-hydroxy-4-acetylaminobiphenyl (1973), Biochim. Biophys. Acta, 304, 42-55.
[Banks 1979] Banks, R.B.; Hanna, P.E. Arylhydroxamic acid N,O-acyltransferase. Apparent suicide inactivation by carcinogenic N-arylhydroxamic acids (1979), Biochem. Biophys. Res. Commun., 91, 1423-1429.
[Allaben 1984] Allaben, W.T.; King, C.M. The purification of rat liver arylhydroxamic acid N,O-acyltransferase (1984), J. Biol. Chem., 259, 12128-12134.
[Marhevka 1985] Marhevka, V.C.; Ebner, N.A.; Sehon, R.D.; Hanna, P.E. Mechanism-based inactivation of N-arylhydroxamic acid N,O-acyltransferase by 7-substituted-N-hydroxy-2-acetamidofluorenes (1985), J. Med. Chem., 28, 18-24.
[Elfarra 1982] Elfarra, A.A.; Yeh, H.M.; Hanna, P.E. Synthesis and evaluation of N-(phenylalkyl)acetohydroxamic acids as potential substrates for N-arylhydroxamic acid N,O-acyltransferase (1982), J. Med. Chem., 25, 1189-1192.
[King 1974] King, C.M. Mechanism of reaction, tissue distribution, and inhibition of arylhydroxamic acid acyltransferase (1974), Cancer Res., 34, 1503-1515.
[Land 1994] Land, S.J.; King, C.M. Characterization of rat hepatic acetyltransferase (1994), Environ. Health Perspect., 102, 91-93.
[Hanna 1994] Hanna, P.E. N-acetyltransferases, O-acetyltransferases, and N,O-acetyltransferases: enzymology and bioactivation (1994), Adv. Pharmacol., 27, 401-430.
[Arlt 2002] Arlt, V.M.; Glatt, H.; Muckel, E.; Pabel, U.; Sorg, B.L.; Schmeiser, H.H.; Phillips, D.H. Metabolic activation of the environmental contaminant 3-nitrobenzanthrone by human acetyltransferases and sulfotransferase (2002), Carcinogenesis, 23, 1937-1945.
[Jones 1996] Jones, R.F.; Land, S.J.; King, C.M. Recombinant rat and hamster N-acetyltransferases-1 and -2: relative rates of N-acetylation of arylamines and N,O-acyl transfer with arylhydroxamic acids (1996), Carcinogenesis, 17, 1729-1733.
[Sone 1994] Sone, T.; Zukowski, K.; Land, S.J.; Kin, C.M.; Martin, B.M.; Pohl, L.R.; Wang, C.Y. Characteristics of a purified dog hepatic microsomal N,O-acyltransferase (1994), Carcinogenesis, 15, 595-599.
[Boteju 1993] Boteju, L.W.; Hanna, P.E. Bioactivation of N-hydroxy-2-acetylaminofluorenes by N,O-acyltransferase: substituent effects on covalent binding to DNA (1993), Carcinogenesis, 14, 1651-1657.